Caption: The estrogen receptor: signaling, treatment, and resistance. Androgens are the starting point of the estrogen receptor (ER) signaling pathway, quickly converted to estrogens by aromatase. This conversion is the target of aromatase inhibitors (AIs), which prevent the synthesis of estrogen. In absence of AIs, estrogens bind to the receptor, activating the recruitment of coactivators. Selective estrogen receptor downregulators (SERDs) block the binding of estrogen to the receptor, while selective estrogen receptor modulators (SERMs) block the coactivator recruitment. Those three endocrine therapies (ETs) effectively block the ER-driven transcription. However, in cases of mutations on the ESR1 gene, which codes for ERs, estrogens, SERMs, and SERDs are unable to bind to the receptor. The activating mutations change the receptor to an apo conformation and allow ligand-independent transcription. Novel therapies were developed to respond to ESR1-driven ET resistance. Complete estrogen receptor antagonists (CERANs) bind to the receptor in place of estrogen and lead to its degradation by the ubiquitin–proteasome system (UPS) after DNA binding, while proteolysis targeting chimeras (PROTACs) induce degradation by UPS before DNA binding. Finally, selective estrogen receptor covalent antagonists (SERCAs) block the transcription by covalently binding to the specific ESR1 residue C530.
Paper: ESR1 Gene Mutations and Liquid Biopsy in ER-Positive Breast Cancers: A Small Step Forward, a Giant Leap for Personalization of Endocrine Therapy?. Margaux Betz, et al. Cancers (Basel). 2023 Nov;15(21). PMC10649433, F1
Pathway figure: Estrogen receptor: signaling, treatment, and resistance
